MNXR131972: unspecific monooxygenase

Reaction: 2-Hydroxyamino-6-methyldipyrido[1,2-a:3',2'-d]imidazole (MNXM165944) + NADP(+) (MNXM5) + H2O (WATER) = Glu-P-1 (MNXM55095) + O2 (MNXM735438) + NADPH (MNXM738702)
Not balanced or not checked.
Compounds:
- 2-Hydroxyamino-6-methyldipyrido[1,2-a:3',2'-d]imidazole (MNXM165944; sabiorkM:28739)
- NADP(+) (MNXM5; chebi:58349), C21H25N7O17P3, charge -3, SMILES NC(=O)C1=CC=C[N+]([C@@H]2O[C@H](COP(=O)([O-])OP(=O)([O-])OC[C@H]3O[C@@H](N4C=NC5=C4N=CN=C5N)[C@H](OP(=O)([O-])[O-])[C@@H]3O)[C@@H](O)[C@H]2O)=C1
- H2O (WATER; mnx:WATER), H2O, charge 0, SMILES [H]O[H]
- Glu-P-1 (MNXM55095; chebi:82330), C11H10N4, charge 0, SMILES CC1=CC=CN2C1=NC1=CC=C(N)N=C12
- O2 (MNXM735438; chebi:15379), O2, charge 0, SMILES O=O
- NADPH (MNXM738702; chebi:57783), C21H26N7O17P3, charge -4, SMILES NC(=O)C1=CN([C@@H]2O[C@H](COP(=O)([O-])OP(=O)([O-])OC[C@H]3O[C@@H](N4C=NC5=C4N=CN=C5N)[C@H](OP(=O)([O-])[O-])[C@@H]3O)[C@@H](O)[C@H]2O)C=CC1
EC numbers: 1.14.14.1 (unspecific monooxygenase)

The same reaction in each source database:
- SABIO-RK 13354: H+ + NADPH + O2 + 2-Amino-6-methyldipyrido[1,2-a:3',2'-d]imidazole = H2O + NADP+ + 2-Hydroxyamino-6-methyldipyrido[1,2-a:3',2'-d]imidazole
